Compartmentalization of adenosine biochemistry
Adenosine metabolism – emerging concepts for cancer therapy. Detlev Boison, et al. Cancer Cell. ;36(6):582-596. PMC7224341, F1

Extracellular purine turnover is comprised of the release of endogenous ATP upon cell damage or via non-lytic mechanisms of vesicular exocytosis (VE), connexin hemichannels (Cx) and other ion channels and transporters; the triggering of signaling events via nucleotide (P2XR and P2YR) and adenosine (AdoR) selective receptors; the metabolism of nucleotides and nucleosides; and the uptake of nucleotide-derived adenosine via equilibrative (ENT) and concentrative (CNT) nucleoside transporters. General schemes of adenosine producing and removing pathways have included a role for the enzymes nucleoside triphosphate diphosphohydrolase-1 (NTPDase1/CD39), nucleotide pyrophosphatase/ phosphodiesterase-1 (NPP1), ecto-5′-nucleotidase/CD73 and adenosine deaminase (ADA). In addition, counteracting adenylate kinase-1 (AK1) and nucleotide diphosphokinase (NDPK) activities contribute to the regeneration of extracellular ATP via reversible phosphotransfer reactions. Intracellular adenosine metabolism depends on the cytoplasmic form of adenosine kinase (ADK-S), and the enzymes ADA, cytosolic nucleotidase (cN-I), purine nucleoside phosphorylase (PNP), and adenine phosphoribosyl transferase (APRTase). S-Adenosylhomocysteine (SAH) can also be hydrolyzed to adenosine (Ado) and homocysteine (HCy) by SAH hydrolase (SAHH), while S-adenosylmethionine (SAM) serves as the donor of a methyl group in the transmethylation reactions catalyzed by methyltransferases (MT). Because mitochondria are the main source of ATP production, mitochondrial bioenergetics is tightly linked to adenosine homeostasis. In the cell nucleus adenosine is part of the transmethylation pathway, which adds methyl groups to DNA (DNA-CH3) with DNA methyltransferase (DNMT). The nuclear form of adenosine kinase (ADK-L) drives the flux of methyl groups through the pathway leading to increased DNA and histone methylation. For the sake of clarity only the most important enzymes are mentioned.

Candidate Homo sapiens genes, from OCR of the figure and alias matching: ADA, ADO, AK1, PNP
Candidate Mus musculus genes, from OCR of the figure and alias matching: Ada, Ado, Ak1, cx, Ve, Pnp
